flavonol biosynthesis

Organisms with evidence: Vitis vinifera, Populus trichocarpa, Glycine max, Arabidopsis thaliana, Petunia x hybrida
Source: PlantCyc 17.0

Identifier: PWY-3101
Pathway class: Flavonol Biosynthesis
Part of: superpathway of flavones and derivatives biosynthesis
Linked pathways: (+)-dihydrokaempferol -> flavonoid biosynthesis
References: PMID 20059741, 15145789, 10514319, 9112784, 12231976, 11032478, 20033832, 10700397

Summary:
3 major flavonoids have been described from leaves of greenhouse grown Arabidopsis (ecotype Ws): (1) kaempferol-3-O-gentiobioside-7-rhamnoside, (2) kampferol 3-O-β-D-glucopyranoside-7-O-α-L-rhamnopyranoside and (3) kaempferol 3-O-α-L-rhamnopyranoside-7-O-α-L-rhmnopyranoside. The exact sequence of reactions is not known; here, one of the possibilities is given [PMID 10514319]. In seeds, quercetin is the primary flavonol and kaempferol is the main flavonol in whole flowers, discussed in [PMID 9112784].

Reaction steps:
1. (+)-dihydrokaempferol + a reduced [NADPH-hemoprotein reductase] + dioxygen => (+)-taxifolin + an oxidized [NADPH-hemoprotein reductase] + H2O + H+ (EC 1.14.14.82; RXN-525)
   enzyme: (+)-dihydrokaempferol 3'-hydroxylase [Catharanthus roseus], encoded by AJ011862; evidence: PMID 10476065. Note: The cDNA encoding flavonoid 3',5'-hydroxylase (F3'5'H) in Catharanthus roseus has been isolated and its molecular function determined by recombinant expression in Escherichia coli. The enzyme is a cytochrome P450 monooxygenase (CYP75A8) and was able to convert naringenin into both eriodictyol (3'-hydroxylation) and pentahydroxyflavanone (3'5'-hydroxylation). A detailed kinetic analysis indicated that eriodictyol was not further 5'-hydroxylated to form pentahydroxyflavanone until the supply of naringenin to produce eriodictyol was depleted. The best substrate was found to be naringenin (Km = 7 uM). The enzyme also 3',5'-hydroxylated with descending efficiency other 4'hydroxylated compounds such as apigenin, kaempferol, and dihydrokaempferol and the 3',4'-hydroxylated compounds luteolin, quercetin and dihydroquercetin. The enzyme has been located to the internal phloem of flower buds indicating that it is not attached to a multienzyme complex containing chalcone synthase which has been found in the upper epidermis of petals.
   enzyme: flavonoid 3'-hydroxylase [Zea mays], encoded by Zm00001d017077; evidence: PMID 21385724. Note: This protein is associated with the pr1 locus.
   enzyme: flavonoid 3'-monooxygenase, encoded by POPTR_0006s03180.1; evidence: PMID 18316744, 22160716. Note: Please note that this protein was characterized from the hybrid Populus alba x Populus grandidentata (Taxonomy ID: 228933). p-Coumaroyl-CoA 3-hydroxylase (C3H) is a cytochrome P450-dependent monooxygenase that catalyzes the 3'-hydroxylation of p-coumaroyl shikimate and p-coumaroyl quinate. RNA interference mediated suppression of C3H expression leaded to a significant decrease in total lignin content and shift in lignin monomer composition, favoring the generation of p-hydroxyphenyl units at the expense of guaiacyl units while the proportion of syringyl moieties remained constant. Suppression of C3H also resulted in the accumulation of substantial pools of 1-O-p-coumaroyl-beta-d-glucoside and other phenylpropanoid glycosides, and p-coumaroyl shikimate. These results support the involvement of C3H in the lignin biosynthetic pathway, in particular of C3H3. In addition, Chen et al. showed that C3H3 forms membrane protein complexes with C4H1 and C4H2, and that these proteins were related to the convertion of p-coumaric acid to caffeic acid and p-coumaroyl shikimic acid to caffeoyl shikimic acid. Cinnamic acid 4-hydroxylation was also mediated by the same protein complexes. These results indicated that these membrane protein complexes are involved in monolignol biosynthesis.
   enzyme: flavonoid 3'-hydroxylase [Petunia x hybrida], encoded by Ht1; evidence: PMID 10504566. Note: A cDNA was isolated encoding the flavonoid 3'-hydroxylase (F3'H) which is a cytochrome P450-dependent monoxygenase of the CYP75B2 family that catalyzes the hydroxylation of both naringenin to eriodictyol and dihydrokaempferol to dihydroquercetin. The molecular function of the enzyme was confirmed by complementing a Petunia mutant being homozygous recessive for the Ht1 locus encoding the flavonoid 3'-hydroxylase. The recombinant protein obtained from yeast expressed F3'H activity converting naringenin to eriodictyol. From the two genetic loci in Petunia (Ht1, Ht2) encoding a flavonoid 3'-hydroxylase Ht1 is expressed in all parts of the corolla whereas Ht2 is restrictively expressed in the corolla tube and only when Ht1 is recessive.
   enzyme: flavonoid 3-hydroxylase [Arabidopsis thaliana], encoded by CYP75B1 (AT5G07990); evidence: PMID 11030432. Note: TargetP location: * The gene encoding the flavonoid 3'-hydroxylase in Arabidopsis thaliana was isolated and its molecular function verfied by recombinant expression in yeast. The enzyme converted both naringenin and dihydrokaempferol into the corresponding 3',4'-hydroxylated products, i.e. eriodictyol and dihydroquercetin respectively. The enzyme has been characterized as a cytochrome P450-dependent monooxygenase and was highly expressed in senescing leaves, flowers and siliques
2. (+)-taxifolin + dioxygen + a reduced [NADPH-hemoprotein reductase] => (+)-dihydromyricetin + an oxidized [NADPH-hemoprotein reductase] + H2O (EC 1.14.13; RXN-13718)
   enzyme: (+)-taxifolin 5'-hydroxylase [Catharanthus roseus], encoded by AJ011862; evidence: PMID 10476065. Note: The cDNA encoding flavonoid 3',5'-hydroxylase (F3'5'H) in Catharanthus roseus has been isolated and its molecular function determined by recombinant expression in Escherichia coli. The enzyme is a cytochrome P450 monooxygenase (CYP75A8) and was able to convert naringenin into both eriodictyol (3'-hydroxylation) and pentahydroxyflavanone (3'5'-hydroxylation). A detailed kinetic analysis indicated that eriodictyol was not further 5'-hydroxylated to form pentahydroxyflavanone until the supply of naringenin to produce eriodictyol was depleted. The best substrate was found to be naringenin (Km = 7 uM). The enzyme also 3',5'-hydroxylated with descending efficiency other 4'hydroxylated compounds such as apigenin, kaempferol, and dihydrokaempferol and the 3',4'-hydroxylated compounds luteolin, quercetin and dihydroquercetin. The enzyme has been located to the internal phloem of flower buds indicating that it is not attached to a multienzyme complex containing chalcone synthase which has been found in the upper epidermis of petals.
3. (+)-dihydrokaempferol + dioxygen + a reduced [NADPH-hemoprotein reductase] => (+)-dihydromyricetin + an oxidized [NADPH-hemoprotein reductase] + H2O + H+ (EC 1.14.14.81; RXN-7782)
   enzyme: flavonoid 3',5'-hydroxylase [Catharanthus roseus], encoded by AJ011862; inhibited by kaempferol, quercetin; evidence: PMID 10476065. Note: The cDNA encoding flavonoid 3',5'-hydroxylase (F3'5'H) in Catharanthus roseus has been isolated and its molecular function determined by recombinant expression in Escherichia coli. The enzyme is a cytochrome P450 monooxygenase (CYP75A8) and was able to convert naringenin into both eriodictyol (3'-hydroxylation) and pentahydroxyflavanone (3'5'-hydroxylation). A detailed kinetic analysis indicated that eriodictyol was not further 5'-hydroxylated to form pentahydroxyflavanone until the supply of naringenin to produce eriodictyol was depleted. The best substrate was found to be naringenin (Km = 7 uM). The enzyme also 3',5'-hydroxylated with descending efficiency other 4'hydroxylated compounds such as apigenin, kaempferol, and dihydrokaempferol and the 3',4'-hydroxylated compounds luteolin, quercetin and dihydroquercetin. The enzyme has been located to the internal phloem of flower buds indicating that it is not attached to a multienzyme complex containing chalcone synthase which has been found in the upper epidermis of petals.
4. (+)-dihydromyricetin + 2-oxoglutarate + dioxygen => myricetin + succinate + CO2 + H2O (EC 1.14.20.6; RXN-8450)
   no enzyme is linked to this step in the database
   follows step 2
5. (+)-dihydrokaempferol + 2-oxoglutarate + dioxygen => kaempferol + succinate + CO2 + H2O + H+ (EC 1.14.20.6; RXN1F-93)
   enzyme: kaempferol synthase [Arabidopsis thaliana], encoded by FLS (AT5G08640); evidence: PMID 9112784, 12126705. Note: The gene encoding the flavonol synthase (FLS) involved in flavonoid biosynthesis was identified in Arabidopsis thaliana. The enzyme was recombinant expressed in E. coli and characterized. The purified enzyme catalyzed the formation of quercetin and kaempferol from its corresponding dihydroflavonol precursors.
   enzyme: dihydrokaempferol synthase [Citrus unshiu], encoded by FLS; evidence: PMID 12180990, 12620339. Note: The cDNA encoding a bifunctional flavonol synthase/flavanone 3-dioxygenase (FLS) in Citrus unshiu was identified, cloned and recombinantly expressed in E. coli. The recombinant expressed protein was biochemically characterized and shown to belong to the 2-oxoglutarate-dependent dioxygenases (2-ODD). Two amino acid residues (Gly68, Gly261), probably involved in the correct folding of the protein, are highly conserved in all 2-ODD's and shown to be irreplaceable for enzyme activity in the Citrus FLS by site-directed mutagenesis. The recombinant protein acting as flavonol synthase (FLS) was able to catalyze the desaturation of both (+)-dihydrokaempferol and (+)-taxifolin to yield kaempferol and quercetin, respectively. In addition, FLS was shown to have a second enzymatic activity of flavanone 3-dioxygenase and was able to carry out the catalysis of the flavanones (2S)-naringenin and its unusual isomer (2R)-naringenin to form (+)-dihydrokaempferol and (-)-dihydrokaempferol, respectively.
   enzyme: flavonol synthase [Equisetum arvense], encoded by FLS; evidence: PMID 21353683. Note: Enzyme extract from infertile shoots of E. arvense was gel filtered and the fraction was radioactively labelled for flavonoid products. The enzyme fractions were then analyzed on TLC and autoradiography followed by biochemical characterization. The addition of Fe2+, 2 oxolgutarate and ascorbate to the labelled naringenin produced the dihydrokaempferol indicating the presence of flavanone 3β-hydrolase (FHT), this is followed by desaturation to form kaempferol catalyzed by the enzyme flavonol synthase (FLS) which also catalyzes the formation of quercetin.
   enzyme: kaempferol synthase [Ginkgo biloba], encoded by FLS1; activated by salicylate, 2-chloroethylphosphonate, 2-cis-abscisate, sucrose; evidence: PMID 21643949. Note: The cDNA encoding a bifunctional flavonol synthase (FLS1) in Ginkgo biloba was obtained by the method of rapid amplification of cDNA ends (RACE). The cDNA was subcloned and recombinantly expressed in E. coli and the protein was biochemically characterized. The enzyme belongs to the 2-oxoglutarate-dependent dioxygenases (2-ODD), shows high homology to plant 2-ODD's and contains the four conserved domains typical for this enzyme class, e.g. motif for ligating ferrous iron and motif participating in the 2-oxoglutarate binding. FLS1 was expressed in all tissues tested but had the highest expression levels in mature leaves. It could be demonstrated that biotic and abiotic stress such as cold, UV-B, sucrose, 2-chloroethylphosphonate, salicylate and 2-cis-abscisate strongly induced FLS1 in all tissues of Ginkgo. In vitro assays of the purified recombinant protein revealed the bifunctional nature of FLS1 in Ginkgo biloba, as it catalyzed both the conversion of (2S)-naringenin to (+)-dihydrokaempferol (flavanone 3-dioxygenase) and (+)-dihydrokaempferol to kaempferol (flavanol synthase).
   enzyme: dihydrokaempferol 2-oxoglutarate-dependent dioxygenase [Fagopyrum tataricum], encoded by FLS1; evidence: PMID 22563787. Note: The gene encoding the flavonol synthase, i.e. taxifolin 2-oxoglutarate-dependent dioxygenase (FLS1) was identified in Fagopyrum tataricum, cloned and recombinantly expressed and characterized in Escherichia coli. The protein was purified to homogeneity and shown to catalyze the 2-oxoglutarate dependent oxygenation of (+)-taxifolin to form quercetin and (+)-dihydrokaempferol to yield kaempferol. The results indicated (+)-taxifolin as the primary substrate for the taxifolin 2-oxoglutarate-dependent dioxygenase. A 3D structure modeled after an anthocyanidin synthase from Arabidopsis thaliana revealed typical 2-oxoglutarate-dependent dioxygenase (2-ODD) domains containing the conserved iron-binding and 2-oxoglutarate-binding sites. Generally, FLS1 was rich in random coils and α-helices and a nine-residue α-helix present at the N-terminus of FLS1 was proposed to contribute to protein conformation and catalytic activity. FLS1 was found to be expressed in an organ-specific manner. Although present in all organs investigated FLS1 was highly expressed in leaves and flowers, to a lower extend in stems and the least expressed in flower buds and immature seeds. These expression patterns coincide with the developmental accumulation of rutin and other flavonoids indicating the involvement of FLS1 in rutin biosynthesis in tartary buckwheat.
6. kaempferol + a reduced [NADPH-hemoprotein reductase] + dioxygen => quercetin + an oxidized [NADPH-hemoprotein reductase] + H2O (EC 1.14.14.82; RXN-12510)
   enzyme: kaempferol 3'-monooxygenase [Oryza sativa], encoded by CYP75B3 (Os10g0320100); evidence: PMID 18726614. Note: The CYP75B3 gene of rice was considered a candidate for encoding EC 1.14.14.82, flavonoid 3′-monooxygenase, based on its homology to well-characterized ortholog from sorghum (82.8% identitiy). The gene was PCR-amplified from a cDNA clone and transformed into an Arabidopsis tt7 mutants, which are defective in this function, for complementation analysis. Transgenic tt7 mutants accumulate kaempferol as the major flavonol, but the recombinant strain over-expressing the rice gene accumulated quercetin as the major flavonol, indicating that CYP75B3 encodes an EC 1.14.14.82, flavonoid 3′-monooxygenase.
   enzyme: kaempferol 3'-monooxygenase [Malus domestica], encoded by F3'HI; evidence: PMID 20357139. Note: Genes encoding flavonoid 3'-monooxygenases have been identified, isolated and cloned from the genomic DNA of Malus domestica. Two genes, designated F3'HI and F3'HIIb have been functionally characterized through their ectopic expression in.Arabidopsis thaliana and Nicotiana tobaccum. They both share 91% and 94% sequence identity on nucleotide and amino acid level, respectively. The flavonoid 3'-monooxygenase (F3'HI) was expressed in an Arabidopsis mutant (tt7-1) which lacks flavonoid 3'-hydroxylase activity. It could been shown that the transgenic Arabidopsis line accumulated a high level of quercetin which was not found in the Arabidopsis mutant line (tt7-1) at all and was 4 times higher than in the Arabidopsis wild type. In addition the ectopic expression of the Malus F'3HI gene in flowers of Nicotiana tobaccum also showed a much higher accumulation of quercetin and lower amounts of kaempferol than in the wild type of tobacco. These results strongly point to the molecular function of F3'HI as a kaempferol 3'-monooxygenase which catalyzes the 3'-hydroxylation of kaempferol to yield quercetin. F3'HI was coordinately expressed with other genes of the anthocyanidin pathway indicating its functional involvement. It was also shown that the gene F3'HI was expressed in all organs, e.g. leaves, flowers, and fruits but was expressed to a much higher extend in red-colored cultivars than in yellow cultivars of the same species. The fully functional assignment of F3'HI as a kaempferol 3'-monooxygenase involved in anthocyanidin biosynthesis remains to be demonstrated utilizing corresponding biochemical assays
   enzyme: kaempferol 3'-monooxygenase [Malus domestica], encoded by F3'HIIb; evidence: PMID 20357139. Note: Genes encoding flavonoid 3'-monooxygenases have been identified, isolated and cloned from the genomic DNA of Malus domestica. Two genes, designated F3'HI and F3'HIIb have been functionally characterized through their ectopic expression in.Arabidopsis thaliana and Nicotiana tobaccum. They both share 91% and 94% sequence identity on nucleotide and amino acid level, respectively. The flavonoid 3'-monooxygenase (F3'HIIb) was expressed in an Arabidopsis mutant (tt7-1) which lacks flavonoid 3'-hydroxylase activity. It could been shown that the transgenic Arabidopsis line accumulated a high level of quercetin which was not found in the Arabidopsis mutant line (tt7-1) at all and was 2.4 times higher than in the Arabidopsis wild type. In addition the ectopic expression of the Malus F'3HIIb gene in flowers of Nicotiana tobaccum also showed a much higher accumulation of quercetin and lower amounts of kaempferol than in the wild type of tobacco. However, F3'HIIb had a much lower concentration of kaempferol than F3'HI which might point to a divergence between the two genes. These results strongly point to the molecular function of F3'HIIb as a kaempferol 3'-monooxygenase which catalyzes the 3'-hydroxylation of kaempferol to yield quercetin. F3'HIIb was coordinately expressed with other genes of the anthocyanidin pathway indicating its functional involvement. It was also shown that the gene F3'HIIb was expressed in all organs, e.g. leaves, flowers, and fruits but was expressed to a much higher extend in red-colored cultivars than in yellow cultivars of the same species. The fully functional assignment of F3'HIIb as a kaempferol 3'-monooxygenase involved in anthocyanidin biosynthesis awaits further confirmation utilizing corresponding biochemical assays.
7. (+)-taxifolin + 2-oxoglutarate + dioxygen => quercetin + succinate + CO2 + H2O (EC 1.14.20.6; RXN-527)
   enzyme: quercetin synthase [Ginkgo biloba], encoded by ANS/FLS; evidence: PMID 18779661. Note: The cDNA encoding the 2-oxoglutarate-iron dependent anthocyanidin synthase (ANS) converting the colorless (2R,3S,4S)-leucocyanidin into the colored cyanidin was identified in Ginkgo biloba. The protein was recombinant expressed in E. coli and its biochemical properties determined in vitro. It could be demonstrated that the anthocyanidin synthase was a bifunctional protein also accepting the dihydroflavonol (+)-taxifolin yielding quercetin, hence acting as a flavonol synthase (FLS). The ANS/FLS was expressed in most tissues of Ginkgo biloba except for stems and roots and coincided with the accumulation pattern of anthocyanins in this plant. The highest expression was found in mature fruits, stamens and ovules indicating the involvement of ANS/FLS in the anthocyanidin and flavonol biosynthetic pathways. It could be shown that abiotic stress such as cold, UV-B, sucrose, 2-chloroethylphosphonate, salicylate and 2-cis-abscisate strongly induced ANS in all tissues of Ginkgo. The induction of ANS/FLS in response to cold and UV-B could be explained by the presence of a light-responsive element in the up-stream region of the protein. The ANS/FLS protein possessed all four domains (two binding, one folding and one active site) typical for plant dioxygenases such as anthocyanidin synthase, flavonol synthase, flavanone 3-β-hydroxylase and flavone synthase.
   enzyme: flavonol synthase [Arabidopsis thaliana], encoded by FLS (AT5G08640); evidence: PMID 9112784, 12126705. Note: The gene encoding the flavonol synthase (FLS) involved in flavonoid biosynthesis was identified in Arabidopsis thaliana. The enzyme was recombinant expressed in E. coli and characterized. The purified enzyme catalyzed the formation of quercetin and kaempferol from its corresponding dihydroflavonol precursors.
   enzyme: quercetin synthase [Citrus unshiu], encoded by FLS; evidence: PMID 12180990, 12620339. Note: The cDNA encoding a bifunctional flavonol synthase/flavanone 3-dioxygenase (FLS) in Citrus unshiu was identified, cloned and recombinantly expressed in E. coli. The recombinant expressed protein was biochemically characterized and shown to belong to the 2-oxoglutarate-dependent dioxygenases (2-ODD). Two amino acid residues (Gly68, Gly261), probably involved in the correct folding of the protein, are highly conserved in all 2-ODD's and shown to be irreplaceable for enzyme activity in the Citrus FLS by site-directed mutagenesis. The recombinant protein acting as flavonol synthase (FLS) was able to catalyze the desaturation of both (+)-dihydrokaempferol and (+)-taxifolin to yield kaempferol and quercetin, respectively. In addition, FLS was shown to have a second enzymatic activity of flavanone 3-dioxygenase and was able to carry out the catalysis of the flavanones (2S)-naringenin and its unusual isomer (2R)-naringenin to form (+)-dihydrokaempferol and (-)-dihydrokaempferol, respectively.
   enzyme: flavonol synthase [Equisetum arvense], encoded by FLS; evidence: PMID 21353683. Note: Enzyme extract from infertile shoots of E. arvense was gel filtered and the fraction was radioactively labelled for flavonoid products. The enzyme fractions were then analyzed on TLC and autoradiography followed by biochemical characterization. The addition of Fe2+, 2 oxolgutarate and ascorbate to the labelled naringenin produced the dihydrokaempferol indicating the presence of flavanone 3β-hydrolase (FHT), this is followed by desaturation to form kaempferol catalyzed by the enzyme flavonol synthase (FLS) which also catalyzes the formation of quercetin.
   enzyme: taxifolin 2-oxoglutarate-dependent dioxygenase [Fagopyrum tataricum], encoded by FLS1; evidence: PMID 22563787. Note: The gene encoding the flavonol synthase, i.e. taxifolin 2-oxoglutarate-dependent dioxygenase (FLS1) was identified in Fagopyrum tataricum, cloned and recombinantly expressed and characterized in Escherichia coli. The protein was purified to homogeneity and shown to catalyze the 2-oxoglutarate dependent oxygenation of (+)-taxifolin to form quercetin and (+)-dihydrokaempferol to yield kaempferol. The results indicated (+)-taxifolin as the primary substrate for the taxifolin 2-oxoglutarate-dependent dioxygenase. A 3D structure modeled after an anthocyanidin synthase from Arabidopsis thaliana revealed typical 2-oxoglutarate-dependent dioxygenase (2-ODD) domains containing the conserved iron-binding and 2-oxoglutarate-binding sites. Generally, FLS1 was rich in random coils and α-helices and a nine-residue α-helix present at the N-terminus of FLS1 was proposed to contribute to protein conformation and catalytic activity. FLS1 was found to be expressed in an organ-specific manner. Although present in all organs investigated FLS1 was highly expressed in leaves and flowers, to a lower extend in stems and the least expressed in flower buds and immature seeds. These expression patterns coincide with the developmental accumulation of rutin and other flavonoids indicating the involvement of FLS1 in rutin biosynthesis in tartary buckwheat.
   follows step 1

Genes (11): AJ011862, Zm00001d017077, POPTR_0006s03180, Ht1, CYP75B1, FLS, FLS1, CYP75B3, F3'HI, F3'HIIb, ANS/FLS
